Curated chemical-gene interactions, Comparative Toxicogenomics Database
Organism: Homo sapiens

The compound results in increased activity of protein:
- NR1I2 (PMID 25455453)

Compound: adiphenine (MeSH C084829)
